DUMP biosynthesis in Tropheryma whipplei (strain TW08/27) (Whipple's bacillus)

Class: Pyrimidine metabolism

Sub-pathway: dUMP from dCTP
Step 1 of 1: dCTP deaminase, dUMP-forming, gene dcd (TW796), UniProt Q83H71, EC 3.5.4.30
  dCTP + 2 H2O = dUMP + NH4(+) + diphosphate [RHEA:19205]
  Function: Bifunctional enzyme that catalyzes both the deamination of dCTP to dUTP and the hydrolysis of dUTP to dUMP without releasing the toxic dUTP intermediate.
  Evidence for the pathway: by sequence model

Sub-pathway: dUMP from dCTP (dUTP route)
Step 2 of 2: Deoxyuridine 5'-triphosphate nucleotidohydrolase, gene dut (TW277), UniProt Q83I22, EC 3.6.1.23
  dUTP + H2O = dUMP + diphosphate + H(+) [RHEA:10248]
  Cofactors: Mg(2+)
  Evidence for the pathway: by sequence model
